gingerol
Danio rerio, Comparative Toxicogenomics Database, MeSH C007845

Effects on cell and tissue processes:
- [Cadmium affects metabolic process] which results in increased abundance of gingerol, in Intestines (PMID 39288879)
- [[Cadmium co-treated with [Polypropylenes results in increased abundance of Microplastics]] affects metabolic process] which results in increased abundance of gingerol, in Intestines (PMID 39288879)
- [[Polypropylenes results in increased abundance of Microplastics] which affects metabolic process] which results in increased abundance of gingerol, in Intestines (PMID 39288879)
- [[Polyvinyl Chloride results in increased abundance of Microplastics] which affects metabolic process] which results in increased abundance of gingerol, in Intestines (PMID 39288879)
